Dysregulated pathways governing liver hepcidin expression in PAH
Iron Deficiency in Pulmonary Arterial Hypertension: A Deep Dive into the Mechanisms. Marceau Quatredeniers, et al. Cells. 2021 Feb;10(2):477. PMC7926484, F3

Dysregulated pathways governing liver hepcidin expression in PAH. When intestinal iron intake increases, holo-Tf level increases accordingly. High levels of holo-Tf are sensed by hepatocytes through HFE/TfR2 signaling, which induces BMP6 expression through ERK1/2 activation. Once secreted, BMP6 binds to TGF-β and BMP receptors, leading to SMAD signaling and hepcidin (HAMP) genetic expression. The IL6R pathway also induces ERK1/2 activation and further BMP6 expression in hepatocytes but can also activate HAMP transcription directly through STAT3 activation. In contrast, stabilized HIF-2α downregulates HAMP transcription and thus lowers hepatic hepcidin expression. Green arrows: expression or signaling enhanced in PAH; red arrows: expression or signaling decreased in PAH; green bold arrows: BMP signaling switch in PAH. ActRIIa: activin type IIa receptor, Alk2/3: activin receptor-like kinase 2/3, BMP: bone morphogenetic protein, BMPR-II: bone morphogenetic protein receptor type II, ERK1/2: extracellular signal-regulated kinase 1/2, HAMP: hepcidin-coding gene, HIF-2α: hypoxia-inducible factor 2α, holo-Tf: holo-transferrin, IL6R: interleukin-6 receptor, SMAD: small mothers against decapentaplegic, STAT3: signal transducer and activator of transcription 3, TfR2: transferrin receptor 2, pVHL: von Hippel–Lindau protein.

Automatic matches of the figure's words to Homo sapiens gene names (unchecked): BMP6, BMP7, TFR2, SMAD2, SMAD3, SMAD4, SMAD5, SMAD1, STAT3, HAMP, HFE
